Egl nine homolog 3 (gene EGLN3, UniProt Q9H6Z9, HMDBP09212, locus 14q13.1); also called HIF-PH3, HIF-prolyl hydroxylase 3, HPH-1, HPH-3, Hypoxia-inducible factor prolyl hydroxylase 3, PHD3, Prolyl hydroxylase domain-containing protein 3

Organism: Homo sapiens
Type: enzyme
EC: 1.14.11.-, 1.14.11.29
Location: Nucleus; Cytoplasm
General function: Involved in oxidoreductase activity
Specific function: Cellular oxygen sensor that catalyzes, under normoxic conditions, the post-translational formation of 4-hydroxyproline in hypoxia-inducible factor (HIF) alpha proteins. Hydroxylates a specific proline found in each of the oxygen-dependent degradation (ODD) domains (N-terminal, NODD, and C-terminal, CODD) of HIF1A. Also hydroxylates HIF2A. Has a preference for the CODD site for both HIF1A and HIF2A. Hydroxylation on the NODD site by EGLN3 appears to require prior hydroxylation on the CODD site. Hydroxylated HIFs are then targeted for proteasomal degradation via the von Hippel-Lindau ubiquitination complex. Under hypoxic conditions, the hydroxylation reaction is attenuated allowing HIFs to escape degradation resulting in their translocation to the nucleus, heterodimerization with HIF1B, and increased expression of hypoxy-inducible genes. EGLN3 is the most important isozyme in limiting physiological activation of HIFs (particularly HIF2A) in hypoxia. Also hydroxylates PKM in hypoxia, limiting glycolysis. Under normoxia, hydroxylates and regulates the stability of ADRB2. Regulator of cardiomyocyte and neuronal apoptosis. In cardiomyocytes, inhibits the anti-apoptotic effect of BCL2 by disrupting the BAX-BCL2 complex. In neurons, has a NGF-induced proapoptotic effect, probably through regulating CASP3 activity. Also essential for hypoxic regulation of neutrophilic inflammation. Plays a crucial role in DNA damage response (DDR) by hydroxylating TELO2, promoting its interaction with ATR which is required for activation of the ATR/CHK1/p53 pathway.
Domains: 2OG-FeII_Oxy (PF03171)

Reactions:
Hypoxia-inducible factor-L-proline + Oxoglutaric acid + Oxygen = hypoxia-inducible factor-trans-4-hydroxy-L-proline + Succinic acid + CO(2) (experimental data)

Pathways:
HIF-1 signaling pathway (map04066); Renal cell carcinoma (map05211); The Oncogenic Action of Fumarate (SMP02295); The Oncogenic Action of Succinate (SMP02292)

Associated metabolites:
4-Hydroxyproline; L-Proline; Ascorbic acid (PMID 17139284, 17016423); Oxoglutaric acid; Oxygen; Succinic acid; Prolyl

Gene Ontology:
Biological process: regulation of cell proliferation; activation of cysteine-type endopeptidase activity involved in apoptotic process; response to DNA damage stimulus; regulation of transcription from RNA polymerase II promoter in response to hypoxia; peptidyl-proline hydroxylation to 4-hydroxy-L-proline; regulation of neuron apoptotic process; protein hydroxylation
Cellular component: nucleoplasm; cytosol
Function: binding; catalytic activity; transition metal ion binding; cation binding; metal ion binding; vitamin binding; oxidoreductase activity; oxidoreductase activity, acting on paired donors, with incorporation or reduction of molecular oxygen; iron ion binding; l-ascorbic acid binding; ion binding
Molecular function: iron ion binding; peptidyl-proline 4-dioxygenase activity; L-ascorbic acid binding; oxidoreductase activity, acting on single donors with incorporation of molecular oxygen, incorporation of two atoms of oxygen
Process: oxidation reduction; metabolic process

References:
PMID 14702039, PMID 15489334, PMID 11574160, PMID 11595178, PMID 11595184, PMID 12163023, PMID 12670503, PMID 11598268